Organism: Neisseria meningitidis serogroup C / serotype 2a (strain ATCC 700532 / DSM 15464 / FAM18)

Sub-pathway: L-histidine from 5-phospho-alpha-D-ribose 1-diphosphate
Step 1 of 9: ATP phosphoribosyltransferase, gene hisG (NMC1499), UniProt A1KV03, EC 2.4.2.17
  1-(5-phospho-beta-D-ribosyl)-ATP + diphosphate = 5-phospho-alpha-D-ribose 1-diphosphate + ATP [RHEA:18473]
  Location: Cytoplasm
  Function: Catalyzes the condensation of ATP and 5-phosphoribose 1-diphosphate to form N'-(5'-phosphoribosyl)-ATP (PR-ATP). Has a crucial role in the pathway because the rate of histidine biosynthesis seems to be controlled primarily by regulation of HisG enzymatic activity.
  Evidence for the pathway: by sequence model
Step 1 of 9: ATP phosphoribosyltransferase regulatory subunit, gene hisZ (NMC0764), UniProt A1KT70
  Location: Cytoplasm
  Function: Required for the first step of histidine biosynthesis. May allow the feedback regulation of ATP phosphoribosyltransferase activity by histidine.
  Evidence for the pathway: by sequence model
Step 2 of 9: Phosphoribosyl-ATP pyrophosphatase, gene hisE (NMC0546), UniProt A1KSL1, EC 3.6.1.31
  1-(5-phospho-beta-D-ribosyl)-ATP + H2O = 1-(5-phospho-beta-D-ribosyl)-5'-AMP + diphosphate + H(+) [RHEA:22828]
  Location: Cytoplasm
  Evidence for the pathway: by sequence model
Step 3 of 9: Phosphoribosyl-AMP cyclohydrolase, gene hisI (NMC0571), UniProt A1KSN5, EC 3.5.4.19
  1-(5-phospho-beta-D-ribosyl)-5'-AMP + H2O = 1-(5-phospho-beta-D-ribosyl)-5-[(5-phospho-beta-D-ribosylamino)methylideneamino]imidazole-4-carboxamide [RHEA:20049]
  Cofactors: Mg(2+), Zn(2+)
  Location: Cytoplasm
  Evidence for the pathway: by sequence model
Step 4 of 9: 1-(5-phosphoribosyl)-5-[(5-phosphoribosylamino)methylideneamino] imidazole-4-carboxamide isomerase, gene hisA (NMC0573), UniProt A1KSN7, EC 5.3.1.16
  1-(5-phospho-beta-D-ribosyl)-5-[(5-phospho-beta-D-ribosylamino)methylideneamino]imidazole-4-carboxamide = 5-[(5-phospho-1-deoxy-D-ribulos-1-ylimino)methylamino]-1-(5-phospho-beta-D-ribosyl)imidazole-4-carboxamide [RHEA:15469]
  Location: Cytoplasm
  Evidence for the pathway: by sequence model
Step 5 of 9: Imidazole glycerol phosphate synthase subunit HisF, gene hisF (NMC0572), UniProt A1KSN6, EC 4.3.2.10
  5-[(5-phospho-1-deoxy-D-ribulos-1-ylimino)methylamino]-1-(5-phospho-beta-D-ribosyl)imidazole-4-carboxamide + L-glutamine = D-erythro-1-(imidazol-4-yl)glycerol 3-phosphate + 5-amino-1-(5-phospho-beta-D-ribosyl)imidazole-4-carboxamide + L-glutamate + H(+) [RHEA:24793]
  Location: Cytoplasm
  Function: IGPS catalyzes the conversion of PRFAR and glutamine to IGP, AICAR and glutamate. The HisF subunit catalyzes the cyclization activity that produces IGP and AICAR from PRFAR using the ammonia provided by the HisH subunit.
  Evidence for the pathway: by sequence model
Step 6 of 9: Imidazoleglycerol-phosphate dehydratase, gene hisB (NMC1503), UniProt A1KV07, EC 4.2.1.19
  D-erythro-1-(imidazol-4-yl)glycerol 3-phosphate = 3-(imidazol-4-yl)-2-oxopropyl phosphate + H2O [RHEA:11040]
  Location: Cytoplasm
  Evidence for the pathway: by sequence model
Step 7 of 9: Histidinol-phosphate aminotransferase, gene hisC (NMC1502), UniProt A1KV06, EC 2.6.1.9
  L-histidinol phosphate + 2-oxoglutarate = 3-(imidazol-4-yl)-2-oxopropyl phosphate + L-glutamate [RHEA:23744]
  Cofactors: pyridoxal 5'-phosphate
  Evidence for the pathway: by sequence model

Pathway: L-histidine biosynthesis (amino-acid biosynthesis) in Neisseria meningitidis serogroup C / serotype 2a (strain ATCC 700532 / DSM 15464 / FAM18).
